Organisms with evidence: Spinacia oleracea, Escherichia coli str. K-12 substr. MG1655
Source: MetaCyc

Reactions in order:
1. 2 L-ascorbate + hydrogen peroxide => L-ascorbate + L-dehydro-ascorbate + 2 H2O (EC 1.11.1.11; spontaneous)
   enzyme: L-ascorbate peroxidase, gene not recorded
   enzyme: L-ascorbate peroxidase [Spinacia oleracea], encoded by APX1; located in cytoplasm
   enzyme: L-ascorbate peroxidase [Spinacia oleracea], encoded by APXT (Q7DN73); located in chloroplast thylakoid
2. L-dehydro-ascorbate + H2O => 2,3-dioxo-L-gulonate (spontaneous)
3. H+ + 2,3-dioxo-L-gulonate + NADH => 3-keto-L-gulonate + NAD+ (EC 1.1.1.130)
   enzyme: 2,3-diketo-L-gulonate reductase [Escherichia coli], encoded by yiaK (b3575); inhibited by (R)-malate (competitive), L-tartrate (competitive); located in cytosol
4. 3-keto-L-gulonate + ATP => H+ + 3-keto-L-gulonate 6-phosphate + ADP
   enzyme: 3-keto-L-gulonate kinase [Escherichia coli], encoded by lyxK (b3580); located in cytosol
5. H+ + 3-keto-L-gulonate 6-phosphate => L-xylulose 5-phosphate + CO2 (EC 4.1.1.85)
   enzyme: 3-keto-L-gulonate-6-phosphate decarboxylase [Escherichia coli], encoded by ulaD (b4196); cofactors: Mg2+; located in cytosol
   enzyme: 3-keto-L-gulonate-6-phosphate decarboxylase [Escherichia coli], encoded by sgbH (b3581); located in cytosol
6. L-xylulose 5-phosphate => L-ribulose 5-phosphate (EC 5.1.3.22)
   enzyme: L-ribulose-5-phosphate 3-epimerase [Escherichia coli], encoded by ulaE (b4197); located in cytosol
7. L-ribulose 5-phosphate <=> D-xylulose 5-phosphate (EC 5.1.3.4)
   enzyme: L-ribulose-5-phosphate 4-epimerase [Escherichia coli], encoded by araD (b0061); cofactors: Zn2+; located in cytosol
   enzyme: L-ribulose-5-phosphate 4-epimerase [Escherichia coli], encoded by sgbE (b3583), ulaF (b4198); located in cytosol

Genes (10): APX1, APXT, yiaK, lyxK, ulaD, sgbH, ulaE, araD, sgbE, ulaF

Pathway name: L-ascorbate degradation II (bacterial, aerobic)

Identifier: PWY-6961
Pathway class: L-Ascorbate Degradation
Linked pathways: D-xylulose 5-phosphate -> pentose phosphate pathway (non-oxidative branch) I
Expected taxonomic range: Bacteria
